Pathway: phosphatidylethanolamine biosynthesis
Organism: Erwinia tasmaniensis (strain DSM 17950 / CFBP 7177 / CIP 109463 / NCPPB 4357 / Et1/99)

Class: Phospholipid metabolism

Sub-pathway: phosphatidylethanolamine from CDP-diacylglycerol
Step 2 of 2: Phosphatidylserine decarboxylase proenzyme, gene psd (ETA_29750), UniProt B2VCV2, EC 4.1.1.65
  a 1,2-diacyl-sn-glycero-3-phospho-L-serine + H(+) = a 1,2-diacyl-sn-glycero-3-phosphoethanolamine + CO2 [RHEA:20828]
  Cofactors: pyruvate
  Location: Cell membrane; Peripheral membrane protein
  Evidence for the pathway: by sequence model
